oligo-1,6-glucosidase (EC 3.2.1.10): catalytic mechanism

Oligo-1,6-glucosidase (dextrin 6-alpha-D-glucanohydrolase) hydrolyses the non-reducing terminal alpha-1,6-glucosidic bonds of isomaltosaccharides, panose, and alpha-limit dextrins, but fails to act on alpha,1,4-glucosidic bonds of maltosaccharides [PMID:8370659]. The anomeric configuration of the substrate is retained, thus the mechanism proceeds via a double displacement process [PMID:9193006, PMID:10331869]. In addition, this enzyme belongs to the family 13 of glycosyl hydrolases, also known as the alpha-amylase family.
Reference protein: Oligo-1,6-glucosidase, malL (P21332) of Bacillus cereus
Reaction: water (CHEBI:15377) + isomaltose (CHEBI:28189) => alpha-D-glucose (CHEBI:17925) + D-glucopyranose (CHEBI:4167)

Catalytic residues:
- Glu255 (Glu255 in PDB 1uok chain A, CATH 3.20.20.80): hydrogen bond acceptor, hydrogen bond donor, proton acceptor, proton donor, repulsive charge-charge interaction
- His328 (His328 in PDB 1uok chain A, CATH 3.20.20.80): electrostatic stabiliser, hydrogen bond donor
- Asp199 (Asp199 in PDB 1uok chain A, CATH 3.20.20.80): covalently attached, nucleofuge, nucleophile, polar interaction
- Asp98 (Asp98 in PDB 1uok chain A, CATH 3.20.20.80): electrostatic destabiliser, electrostatic stabiliser, repulsive charge-charge interaction, steric role
- Asp329 (Asp329 in PDB 1uok chain A, CATH 3.20.20.80): transition state stabiliser

Mechanism proposal 1 (rating 3 of 3): The mechanism here is shown utilising isomaltose. The alpha-retaining mechanism is a double displacement process, which proceeds in two steps. In the first step, Oligo-1,6-glucosidase cleaves an alpha(1-6) glycosidic bond in its substrate, dextrin or isomaltose, and forms a covalent beta(1-6)-linked glycosyl-enzyme intermediate [PMID:10331869]. In the second step, the resulting glycosyl enzyme is hydrolysed by a water molecule [PMID:11676021]. Two active site amino acids play distinct roles in catalysis. One is the acid/base Glu 255, which protonates the glycosidic oxygen of the scissile bond in the first step, and then deprotonates the attacking water molecule in the second step. The other is the nucleophile, Asp 229, which attacks the sugar, forming the covalent linkage within the intermediate [PMID:10331869, PMID:11676021].
Step 1. Asp displaces the terminal sugar in a nucleophilic substitution reaction, forming a covalent bond between the enzyme and substrate. The mechanism proceeds through a high-energy oxocarbenium-like transition state, in which the reaction centre of the sugar is planar and positively charged [PMID:10331869].
Step 2. Glu255 deprotonates the water, which initiates a nucleophilic attack on the covalently bound sugar, displacing the Asp199. The mechanism proceeds through a high-energy oxocarbenium-like transition state, in which the reaction centre of the sugar is planar and positively charged [PMID:10331869].
Chemical components: enzyme-substrate complex formation, intermediate terminated, overall product formed, bimolecular nucleophilic substitution, native state of enzyme regenerated, enzyme-substrate complex cleavage, overall reactant used, intermediate formation, proton transfer
References: (PMID:8370659); (PMID:9193006); (PMID:10331869); (PMID:11676021); (PMID:15940457)
